ANKS4B (Homo sapiens): relations recorded in Comparative Toxicogenomics Database
Gene-to-gene relations here were derived automatically, often by joining two papers through a shared chemical. They need not mean that one gene acts on the other.

ANKS4B is affected by CGP 52608 [PMID 28238834]; N(alpha)-methyl-L-tryptophan [PMID 31054353]; Resveratrol [PMID 23557933]; Silver [PMID 26014281]; aflatoxin B1 [PMID 20106945, 27153756]; aldehyde [PMID 25014914]; benzo[a]pyrene [PMID 27901495, 32234424]; butanal [PMID 26079696]; cisplatin [PMID 27392435]; cyclosporin A [PMID 20106945, 25562108]; paracetamol [PMID 26690555, 29067470, 33387578]; pentanal [PMID 26079696]; propanal [PMID 26079696]; quercetin [PMID 21632981]; silicon dioxide [PMID 25895662]; sodium arsenite [PMID 29301061, 37682722]; urethane [PMID 28818685].
ANKS4B is in a complex with RORA.